LIG4: pathway-derived functional interactions
Reactome functional interaction network. Organism: Homo sapiens.

- LIG4 is acted on by [expression control] TP53.
- LIG4 is functionally linked, without direction, to [same complex, shared input] APLF, APTX, DCLRE1C, DNTT, NHEJ1, PNKP, POLL, POLM, PRKDC, XRCC5, XRCC6.
- LIG4 is functionally linked, without direction, to [same complex] XRCC4.